One subsystem of OptFlux repository model iCM925, a genome-scale metabolic model of an organism that the file does not name: 1 reaction and 2 genes.

- 2 accoa <-> aacoa + coa in the cytoplasm. ACACT1, encoded by Cbei_0411 or Cbei_3630.

Subsystem: Benzoate degradation via CoA ligation /// Butanoate metabolism /// Fatty acid metabolism /// Lysine degradation /// Propanoate metabolism /// Pyruvate metabolism /// Synthesis and degradation of ketone bodies /// Tryptophan metabolism /// Valine, leucine and isoleucine degradation